D-Cysteinolate
KEGG compound C23172
Also called: (2S)-2-Amino-3-hydroxypropane-1-sulfonate

## Properties
* Formula: C3H9NO4S
* Exact mass: 155.0252
* Mol weight: 155.18

## Pathways
* Cysteine and methionine metabolism (map00270)
* Metabolic pathways (map01100)

## Cross-references
* CAS: 16421-58-2
* PubChem: 528799022
